Jerby2010_Liver_Metabolism (BioModels MODEL1009150002): Keratan sulfate degradation
Organism: an unnamed organism
1 reaction and 1 gene.

- H2O + keratan sulfate I → L-Fucose + keratan sulfate I, degradation product 1 in the extracellular. alpha-fucosidase, extracellular, encoded by 2519.1.